Regulator: H2AFJ (H2A.J histone)
Species: Homo sapiens
Database: CollecTRI2
Regulator class: candidate transcription cofactor
Content: signed links from curated resources and from text mining of abstracts (ExTRI2); counts in brackets are statements of an increase or a decrease

Activated targets (1):
- STMN1 (stathmin 1): ExTRI2; PMID 36608439

Targets with no sign in the literature, given a positive sign by the database's default rules (1):
- STAT3 (signal transducer and activator of transcription 3): ExTRI2; PMID 31906036
